Candidate Homo sapiens genes, from OCR of the figure and alias matching: PRKAR1B, PRKAR2A, C1R, DSCC1, PRKACG, CP, C1QB, PRKAR2B, C1QA, PRKAR1A, PRKACB, C1S, C2, CSNK1A1, C1QC, PRKACA

Caption: Model for regulation of ODA activity. The CP contains appendage structures (dark gray) that are asymmetrically oriented within the CP apparatus. The rotation of the CP (black round arrow) mechanically activates signaling pathways built into the CP and RS structures. The signal initiated in the CP is transmitted through the RS (arrow) to signaling molecules at the base of the RS and on the outer doublet microtubules. The predicted locations of signal transduction proteins [PKA, CK1, protein phosphatase 1 (PP1), PP2A, and calmodulin complexes] are shown. The ODA-docking complex (ODA-DC) at the base of the ODA contains phosphorylated DCC1. Upon activation of motility, DCC1 is further phosphorylated and may regulate the activity of the β-and γ-HCs. Alcohol may interfere in this pathway.
Paper: Alcohol-induced ciliary dysfunction targets the outer dynein arm. Fan Yang, et al. Am J Physiol Lung Cell Mol Physiol. 2015 Mar 15;308(6):L569-L576. PMC4360061, Fig. 4
Pathway figure: Regulation of ODA activity
